Pathway figure: New VEGFR-2 Inhibitors: Design, Synthesis, Anti-Proliferative Evaluation, Docking, and MD Simulation Studies
Paper: Discovery of New VEGFR-2 Inhibitors: Design, Synthesis, Anti-Proliferative Evaluation, Docking, and MD Simulation Studies. Eslam B. Elkaeed, et al. Molecules. 2022 Oct;27(19):6203. PMC9571953, S1

Caption: Synthetic pathway of compounds 6, 7, and 8.
